Organism: Mus musculus

Receptors in cell-cell communication lists:
- Klrk1 (NKG2-D type II integral membrane protein): listed by CellChatDB v2; MHC-I signalling; cell-cell contact; PMID 24223577
- Klrk1+Hcst: listed by CellChatDB v2; NKG2D signalling; cell-cell contact; PMID 10894171, 24223579

Ligand: Raet1a
Protein name: Retinoic acid early-inducible protein 1-alpha